# Chromosome 1q21.1 Deletion Syndrome, 1.35-Mb
Organism: Homo sapiens
Source: DisGeNet, disease

Members (2):
- GJA5, GJA8